Atrazine degradation pathway—adapted and re-drawn from [360]
Microbiology and Biochemistry of Pesticides Biodegradation. José Roberto Guerrero Ramírez, et al. Int J Mol Sci. 2023 Nov;24(21). PMC10649977, F16

Atrazine degradation pathway—adapted and re-drawn from [360]. (A) Most common bacterial degradation pathway. (B,C) degradation pathways usually associated with microbial consortium
